SAM - Cyanobacteria
Cyanobacteria, RegPrecise 3

Biological process: Methionine biosynthesis
Effector: S-adenosylmethionine
Regulator family: RF00162
Regulator type: RNA regulatory element
Genomes: Gloeobacter violaceus PCC 7421 (1 genes); Synechococcus sp. JA-3-3Ab (1 genes)

Regulated gene orthologs, most conserved first:
- metK (S-adenosylmethionine synthetase (EC 2.5.1.6)): 2 of 2 genomes (gll2577, CYA_1186)
